Drug: Ecabet sodium hydrate (JP18)
KEGG drug D01991
Also called: Ecabet sodium; Gastrom (TN)

[Properties]
Formula: C20H27O5S. 5H2O. Na
Exact mass: 492.2005
Mol weight: 492.56

[Efficacy]
Anti-ulcerative

[Class]
Gastrointestinal agent
DG01975  Agents for peptic ulcer
DG02008  Gastric mucosal protectant

[Classification]
Therapeutic category of drugs in Japan > 2  Agents affecting individual organs > 23  Digestive organ agents > 232  Peptic ulcer agents > 2329  Others
Drug groups > Gastrointestinal agent > DG01975  Agents for peptic ulcer > DG02008  Gastric mucosal protectant > DG01869  Ecabet
Drugs listed in the Japanese Pharmacopoeia > Chemicals

[Comment]
Therapeutic category: 2329
Chemical structure group: DG01869
Product (DG01869): D01991<JP>

[Cross-references]
PubChem: 7849053
LigandBox: D01991
